Reaction: 2 CMP (MNXM1103302) + Di[3-deoxy-D-manno-octulosonyl]-lipid IV(A) (MNXM819826) = 2 CMP-3-deoxy-alpha-D-manno-octulosonic acid (MNXM1364524) + lipid IVA (E. coli) (MNXM731760)
Mass and charge balanced.
Compounds:
- CMP (MNXM1103302; chebi:60377), C9H12N3O8P, charge -2, SMILES NC1=NC(=O)N([C@@H]2O[C@H](COP(=O)([O-])[O-])[C@@H](O)[C@H]2O)C=C1
- Di[3-deoxy-D-manno-octulosonyl]-lipid IV(A) (MNXM819826; sabiorkM:8328), C84H154N2O37P2, charge 0, SMILES CCCCCCCCCCCC(O)CC(=O)O[C@@H]1[C@@H](N=C(O)CC(O)CCCCCCCCCCC)[C@H](OC[C@H]2O[C@H](OP(=O)(O)O)[C@H](N=C(O)CC(O)CCCCCCCCCCC)[C@@H](OC(=O)CC(O)CCCCCCCCCCC)[C@@H]2O)O[C@H](CO[C@]2(C(=O)O)C[C@@H](O[C@]3(C(=O)O)C[C@@H](O)[C@@H](O)[C@@H]([C@H](O)CO)O3)[C@@H](O)[C@@H]([C@H](O)CO)O2)[C@H]1OP(=O)(O)O
- CMP-3-deoxy-alpha-D-manno-octulosonic acid (MNXM1364524; chebi:18014), C17H26N3O15P, charge 0, SMILES NC1=NC(=O)N([C@@H]2O[C@H](COP(=O)(O)O[C@]3(C(=O)O)C[C@@H](O)[C@@H](O)[C@@H]([C@H](O)CO)O3)[C@@H](O)[C@H]2O)C=C1
- lipid IVA (E. coli) (MNXM731760; chebi:58603), C68H126N2O23P2, charge -4, SMILES CCCCCCCCCCC[C@@H](O)CC(=O)N[C@H]1[C@H](OC[C@H]2O[C@H](OP(=O)([O-])[O-])[C@H](NC(=O)C[C@H](O)CCCCCCCCCCC)[C@@H](OC(=O)C[C@H](O)CCCCCCCCCCC)[C@@H]2O)O[C@H](CO)[C@@H](OP(=O)([O-])[O-])[C@@H]1OC(=O)C[C@H](O)CCCCCCCCCCC

The same reaction in each source database:
- SABIO-RK: 2 CMP-3-deoxy-D-manno-octulosonate + 2,3,2'3'-Tetrakis(3-hydroxytetradecanoyl)-D-glucosaminyl-1,6-beta-D- glucosamine 1,4'-bisphosphate = 2 CMP + Di[3-deoxy-D-manno-octulosonyl]-lipid IV(A)

Names: lipid IVA 3-deoxy-D-manno-octulosonic acid transferase; (Kdo)-lipid IVA 3-deoxy-D-manno-octulosonic acid transferase
EC numbers: 2.4.99.12 (lipid IVA 3-deoxy-D-manno-octulosonic acid transferase); 2.4.99.13 ((Kdo)-lipid IVA 3-deoxy-D-manno-octulosonic acid transferase)
Source identifiers: SABIO-RK 14527
MetaNetX MNXR172382
